MNXR200746: reaction in the MetaNetX namespace

Reaction: H(+) (MNXM1) [side 1] + ADP (MNXM40333) [side 1] + keto-D-fructose 6-phosphate (MNXM89629) [side 1] + phosphate (MNXM9) [side 1] = ATP (MNXM3) [side 1] + keto-D-fructose 6-phosphate (MNXM89629) [side 2] + H2O (WATER) [side 1]
Mass and charge balanced. Transport between compartments.
Compounds:
- H(+) (MNXM1; mnx:PROTON), H, charge 1, SMILES [H+]
- ADP (MNXM40333; chebi:456216), C10H12N5O10P2, charge -3, SMILES NC1=NC=NC2=C1N=CN2[C@@H]1O[C@H](COP(=O)([O-])OP(=O)([O-])[O-])[C@@H](O)[C@H]1O
- keto-D-fructose 6-phosphate (MNXM89629; chebi:57579), C6H11O9P, charge -2, SMILES O=C(CO)[C@@H](O)[C@H](O)[C@H](O)COP(=O)([O-])[O-]
- phosphate (MNXM9; chebi:43474), HO4P, charge -2, SMILES [H]OP(=O)([O-])[O-]
- ATP (MNXM3; chebi:30616), C10H12N5O13P3, charge -4, SMILES NC1=NC=NC2=C1N=CN2[C@@H]1O[C@H](COP(=O)([O-])OP(=O)([O-])OP(=O)([O-])[O-])[C@@H](O)[C@H]1O
- H2O (WATER; mnx:WATER), H2O, charge 0, SMILES [H]O[H]
EC numbers: 7.5.2

The same reaction in each source database:
- MetaCyc TRANS-RXN2G6Z-82: D-fructose 6-phosphate [outside] + ATP [inside] + H2O [inside] => D-fructose 6-phosphate [inside] + ADP [inside] + phosphate [inside] + H+ [inside]
